PBX3 (Homo sapiens): relations recorded in Comparative Toxicogenomics Database
Pathway Commons computed the links between genes from records about chemicals. Many just mean that two genes share a chemical or a treatment in the cited papers.

PBX3 has its expression controlled by INS [PMID 28628672]; NOG [PMID 27188386].
PBX3 is affected by 17beta-estradiol [PMID 21185374]; 2-methylcholine [PMID 21179406]; 3-isobutyl-1-methyl-7H-xanthine [PMID 28628672]; 4,4'-sulfonyldiphenol [PMID 28628672]; CGP 52608 [PMID 28238834]; Lactic Acid [PMID 30851411]; aflatoxin B1 [PMID 27153756]; aflatoxin M1 [PMID 30928695]; all-trans-retinoic acid [PMID 23724009, 33167477]; azathioprine [PMID 22623647]; benzo[a]pyrene [PMID 27901495]; bisphenol A [PMID 31601247]; bisphenol F [PMID 28628672, 31601247]; bortezomib [PMID 20977926]; butanal [PMID 26079696]; carbamazepine [PMID 25979313]; cisplatin [PMID 27392435]; crocidolite asbestos [PMID 29523930]; cyclosporin A [PMID 20106945, 25562108]; dexamethasone [PMID 28628672]; dorsomorphin [PMID 27188386]; doxorubicin [PMID 29803840]; fulvestrant [PMID 31601247]; indometacin [PMID 28628672]; methyl methanesulfonate [PMID 23649840].
PBX3 is affected by methylmercury chloride [PMID 28001369]; ozone [PMID 35430440]; paracetamol [PMID 22230336, 33387578]; quercetin [PMID 21632981]; sodium arsenite [PMID 22714537, 37682722]; sunitinib [PMID 31533062]; temozolomide [PMID 31758290]; tert-butyl hydroperoxide [PMID 15336504]; thapsigargin [PMID 29453283]; trichostatin A [PMID 24935251]; triclosan [PMID 30510588]; uranium atom [PMID 15672453]; urethane [PMID 28818685]; valproic acid [PMID 17292431, 23179753, 25979313, 26272509, 27188386, 28001369].
PBX3 is in a complex with RORA.